Organism: Bos taurus
Type: enzyme
General function: Involved in calcium ion binding

Associated metabolites
Calcium

Protein: CAPSL protein (gene CAPSL, UniProt A6H790, BMDBP02815)